Organism: Homo sapiens
Source: PhosphoSitePlus regulatory sites

Modified sites with a known effect (2):
- S39 phosphorylation: GPGKGRLsGLGGPRK | process: autophagy, induced | note: induces mitophagy | PMID 34706234
- S119 phosphorylation: EPTAPALsPRSSFAS | process: cell cycle regulation; cell growth, induced | note: mitotic phosphorylation  promotse cell proliferation and anchorage-independent growth | PMID 27226586

Protein: AJUBA (ajuba LIM protein)
Protein type: Cell adhesion; Motility/polarity/chemotaxis; Transcription, coactivator/corepressor
UniProt: Q96IF1
